USP, UDP-sugar pyrophosphorylase (Arabidopsis thaliana)

Lipid-related gene in the LIPID MAPS Proteome Database (LMP011427). Gene ID 835333. UniProt Q9C5I1.

Synonyms: ATUSP; F6N7.4; F6N7_4; UDP-sugar pyrophosphorylase; USP
Alternate names: UDP-sugar pyrophosphorylase
EC Number: 2.7.7.64
Biophysicochemical Properties: Kinetic parameters: KM=0.13 mM for glucuronic acid-1-phosphate {ECO:0000269 PubMed:16757173}; KM=0.42 mM for glucose-1-phosphate {ECO:0000269 PubMed:16757173}; KM=0.16 mM for UTP {ECO:0000269 PubMed:16757173}; KM=0.56 mM for UDP-glucuronic acid {ECO:0000269 PubMed:16757173}; KM=0.72 mM for UPD-glucose {ECO:0000269 PubMed:16757173}; KM=0.15 mM for pyrophosphate {ECO:0000269 PubMed:16757173}; Vmax=3.47 nmol/min/mg enzyme for the forward reaction with glucuronic acid-1-phosphate as substrate {ECO:0000269 PubMed:16757173}; Vmax=5.76 nmol/min/mg enzyme for the forward reaction with glucose-1-phosphate as substrate {ECO:0000269 PubMed:16757173}; Vmax=4.24 nmol/min/mg enzyme for the reverse reaction with UDP- glucuronic acid as substrate {ECO:0000269 PubMed:16757173}; Vmax=4.95 nmol/min/mg enzyme for the reverse reaction with UDP- glucose as substrate {ECO:0000269 PubMed:16757173}; Note=High activity with glucose-1-phosphate > glucuronic acid-1- phosphate > galactose-1-phosphate, but low or no activity with N-acetylglucosamine-1-phosphate, fucose-1-phosphate, mannose-1- phosphate, inositol-1-phosphate or glucose-6-phosphate.; pH dependence: Optimum pH is 7.5-8.5. Inactive at or below pH 5.0. {ECO:0000269 PubMed:16757173}; Temperature dependence: Optimum temperature is 45 degrees Celsius. {ECO:0000269 PubMed:16757173};
Catalytic Activity: UTP + a monosaccharide 1-phosphate = diphosphate + UDP-monosaccharide.
Cofactor: Name=Mg(2+); Xref=ChEBI:CHEBI:18420; Name=Mn(2+); Xref=ChEBI:CHEBI:29035;
Disruption Phenotype: Plants produce collapsed, nonviable pollen grains. {ECO:0000269 PubMed:16557401}.
Function: Required for the synthesis of the intine, the pectocellulosic inner wall of developing pollen. May function as the terminal enzyme of the myo-inositol oxidation (MIO) pathway. May also play a role in the salvage pathway for synthesis of nucleotide sugars. {ECO:0000269 PubMed:16557401, ECO:0000269 PubMed:16757173}.
Similarity: Belongs to the USP family. {ECO:0000305}.
Tissue Specificity: Ubiquitous, but most abundant in rosette leaves, inflorescences, stems, stamens and pollen. {ECO:0000269 PubMed:16757173}.
KEGG pathways: Amino sugar and nucleotide sugar metabolism; Ascorbate and aldarate metabolism; Biosynthesis of secondary metabolites; Pentose and glucuronate interconversions
GO function: glucuronate-1-phosphate uridylyltransferase activity (IDA); UTP-monosaccharide-1-phosphate uridylyltransferase activity (ISS)
GO process: nucleotide-sugar biosynthetic process (IMP); pollen development (IMP); response to cadmium ion (IEP); UDP-D-galactose metabolic process (IDA); UDP-glucose metabolic process (IDA); UDP-glucuronate metabolic process (IDA); UDP-L-arabinose metabolic process (IMP)
GO component: cytosol (IDA); pollen tube (IDA)
Domains: Nucleotide-diphospho-sugar transferases; UTP--glucose-1-phosphate uridylyltransferase family